delta4,5-unsaturated trigalacturonate (cpd23426) in ModelSEED biochemistry

formula C18H21O18, charge -3, mass 528.0; SMILES O=C([O-])C1=C[C@H](O)[C@@H](O)C(O[C@@H]2[C@H](O)[C@@H](O)C(OC3[C@@H](C(=O)[O-])OC(O)[C@H](O)[C@H]3O)O[C@@H]2C(=O)[O-])O1; InChIKey OJSLFVXSYWEYPC-CPXHFYNKSA-K

Synonyms: unsaturated trigalacturonate

MetaCyc CPD-12439

Formed in:
- (nothing) => delta4,5-unsaturated trigalacturonate (rxn18952, EC 4.2.2.22)
Consumed in:
- delta4,5-unsaturated trigalacturonate => 4-(4-Deoxy-alpha-D-gluc-4-enuronosyl)-D-galacturonate + 5-keto-4-deoxyuronate (rxn21845, EC 4.2.2.-)